ATP2B4 (ATPase plasma membrane Ca2+ transporting 4)
Homo sapiens, CollecTRI2

Regulator class: other regulator or complex
Content: signed links from curated resources and from text mining of abstracts (ExTRI2); counts in brackets are statements of an increase or a decrease

Repressed targets (2):
- PTGS2 (prostaglandin-endoperoxide synthase 2): GOA; PMID 25147342
- RCAN1 (regulator of calcineurin 1): GOA; PMID 25147342
